CatSper1-CatSpere-CatSperz complex
Organism: Mus musculus
Source: CORUM 5.0

Subunits:
- Catsper1
- Catspere
- Catsperz